References for The Polyethyleneimine Macromolecular Carrier (PEI-C) Family (TC 2.B.49)
============================================================

Didenko, V.V., H. Ngo, and D.S. Baskin. (2005). Polyethyleneimine as a transmembrane carrier of fluorescently labeled proteins and antibodies. Anal Biochem 344: 168-173.